trans-4-hydroxy-L-proline dehydratase
EC 4.2.1.172
Class: Lyases > Carbon-oxygen lyases > Hydro-lyases
Systematic name: trans-4-hydroxy-L-proline hydro-lyase

Reaction:
  trans-4-hydroxy-L-proline = (S)-1-pyrroline-5-carboxylate + H2O

Reactions in KEGG:
  Hydroxyproline <=> (S)-1-Pyrroline-5-carboxylate + H2O (R11819)

Substrates:
  trans-4-hydroxy-L-proline

Products:
  (S)-1-pyrroline-5-carboxylate; H2O

Pathways:
  Arginine and proline metabolism (map00330)
  Metabolic pathways (map01100)

Comment:
  The enzyme has been characterized from the bacterium Peptoclostridium difficile. The active form contains a glycyl radical that is generated by a dedicated activating enzyme via chemistry involving S-adenosyl-L-methionine (SAM) and a [4Fe-4S] cluster.

Orthologs:
  trans-4-hydroxy-L-proline dehydratase (pflD, K23121)

History:
  EC 4.2.1.172 created 2017

References:
  Levin BJ et al. A prominent glycyl radical enzyme in human gut microbiomes metabolizes trans-4-hydroxy-l-proline. Science 355:eaai8386 (2017) PMID:28183913
